Pathway figure: Inferred signaling network
Paper: BAYESIAN HIERARCHICAL MODELING FOR SIGNALING PATHWAY INFERENCE FROM SINGLE CELL INTERVENTIONAL DATA. Ruiyan Luo, et al. Ann Appl Stat. ;5(2A):725-745. PMC3233205, Fig. 3
Possible Homo sapiens genes, matched automatically to the figure's text: MAPK10, PRKAR2B, MAPK9, PRKACG, PRKCA, PRKCD, PRKACB, PRKD3, PRKAR2A, MAPK3, PRKACA, ARAF, PRKAR1B, PRKAR1A, AKT3, PRKCZ, PRKCG, RAF1, MAPK12, BRAF, MAP2K1, MAP2K2, PRKCH, MAPK14, PRKCI, MAPK1, MAPK8, AKT2, MAPK13, PRKCB, PRKCE, AKT1, MAPK11, PRKCQ

Caption: Networks inferred by choosing associations with u1 ∈ (0.3, 0.4), u2 = 0.1, u3 ∈ (0.3, 0.5), and uf ≥ 0.8 in five MCMC runs of the HM on the simulated data with constant . Solid arrowed lines represent correctly inferred true edges, dashed thick lines with labels “u” represent edges whose directions cannot be determined from the simulations, dashed arrowed thin lines with labels “r” represent reversed edges, and dotted lines with labels “+” represent false positive edges.
